One subsystem of iECSP_1301, a genome-scale metabolic model of Escherichia coli O157:H7 str. TW14359: 27 reactions and 34 genes.

1. Apolipoprotein N-acyltransferase (phosphatidylethanolamine, periplasm)
   Applipoprotein + Phosphatidylethanolamine (dihexadecanoyl, n-C16:0) → 2-Acyl-sn-glycero-3-phosphoethanolamine (n-C16:0) + Lipoprotein  (periplasm)
   Genes: lnt and lpp

2. Apolipoprotein N-acyltransferase (phosphatidylglycerol, periplasm)
   Applipoprotein + Phosphatidylglycerol (dihexadecanoyl, n-C16:0) → 2-Acyl-sn-glycero-3-phosphoglycerol (n-C16:0) + Lipoprotein  (periplasm)
   Genes: lnt and lpp

3. Aconitate isomerase (spontaneous), EC 5.3.3.7
   Trans-Aconitate ⇌ Cis-Aconitate  (cytosol)
   Genes: none (spontaneous)

4. Trans-aconitate methyltransferase, EC 2.1.1.144
   Trans-Aconitate + S-Adenosyl-L-methionine → E-3-carboxy-2-pentenedioate 6-methyl ester + S-Adenosyl-L-homocysteine  (cytosol)
   Genes: tam

5. Catalase, EC 1.11.1.21, 1.11.1.6
   2 Hydrogen peroxide → 2 H2O + O2  (cytosol)
   Genes: katE or katG Closed in the default model.

6. Carbamate kinase, EC 2.7.2.2
   ATP + CO2 + Ammonium ⇌ ADP + Carbamoyl phosphate + 2 H+  (cytosol)
   Genes: ybcF or yahI or yqeA

7. Choline dehydrogenase, EC 1.1.1.1
   Choline + NAD+ → Betaine aldehyde + H+ + NADH  (cytosol)
   Genes: betA

8. Betaine-aldehyde dehydrogenase, EC 1.2.1.8
   Betaine aldehyde + H2O + NAD+ → Glycine betaine + 2 H+ + NADH  (cytosol)
   Genes: betB

9. Betaine-aldehyde dehydrogenase, EC 1.2.1.8
   Betaine aldehyde + H2O + NADP+ → Glycine betaine + 2 H+ + NADPH  (cytosol)
   Genes: betB

10. Cyanide sulfurtransferase, EC 2.8.1.1
   Hydrogen cyanide + Thiosulfate → H+ + Sulfite + Thiocyanate  (cytosol)
   Genes: glpE

11. DsbA protein reoxidation reaction (aerobic)
   Periplasmic protein disulfide isomerase I (reduced) [periplasm] + Ubiquinone-8 [cytosol] → Periplasmic protein disulfide isomerase I (oxidized) [periplasm] + Ubiquinol-8 [cytosol]
   Genes: dsbA and dsbB

12. DsbA protein reoxidation reaction (anaerobic)
   Periplasmic protein disulfide isomerase I (reduced) [periplasm] + Menaquinone 8 [cytosol] → Periplasmic protein disulfide isomerase I (oxidized) [periplasm] + Menaquinol 8 [cytosol]
   Genes: dsbA and dsbB

13. DsbC:glutathione thiotransferase
   Protein disulfide isomerase II (oxidized) + 2 Reduced glutathione → Protein disulfide isomerase II (reduced) + Oxidized glutathione  (periplasm)
   Genes: dsbC

14. DsbD reductase
   Fused thiol:disulfide interchange protein (oxidized) + Reduced thioredoxin → Fused thiol:disulfide interchange protein (reduced) + Oxidized thioredoxin  (cytosol)
   Genes: (dipZ and trxC) or (dipZ and trxA)

15. DsbG:glutathione thiotransferase
   Periplasmic disulfide isomerase/thiol-disulphide oxidase (oxidized) + 2 Reduced glutathione → Periplasmic disulfide isomerase/thiol-disulphide oxidase (reduced) + Oxidized glutathione  (periplasm)
   Genes: dsbG

16. Flavodoxin reductase (NADPH)
   2 Flavodoxin semi oxidized + NADPH → 2 Flavodoxin reduced + H+ + NADP+  (cytosol)
   Genes: (fldA and fpr) or (fldB and fpr)

17. Glutaredoxin reductase, EC 1.8.4.2
   Glutaredoxin (oxidized) + 2 Reduced glutathione → Glutaredoxin (reduced) + Oxidized glutathione  (cytosol)
   Genes: grxB or grxC or grxD or grxA

18. Glutathione peridoxase, EC 1.11.1.9
   2 Reduced glutathione + Hydrogen peroxide → Oxidized glutathione + 2 H2O  (cytosol)
   Genes: btuE

19. HCO3 equilibration reaction, EC 4.2.1.1
   CO2 + H2O ⇌ H+ + Bicarbonate  (cytosol)
   Genes: can or cynT

20. Oxamate transcarbamoylase, EC 2.1.3.5
   Oxalureate + Phosphate → Carbamoyl phosphate + Oxamate  (cytosol)

21. Phosphonate hydrogenase (periplasm)
   H2O + Phosphonate → Hydrogen + Phosphate  (periplasm)
   Genes: phoA

22. Selenophosphate synthase, EC 2.7.9.3
   ATP + H2O + Selenide → AMP + Phosphate + Selenophosphate  (cytosol)
   Genes: selD

23. Superoxide dismutase, EC 1.15.1.1
   2 H+ + 2 Superoxide anion → Hydrogen peroxide + O2  (cytosol)
   Genes: sodA or sodB Closed in the default model.

24. Superoxide dismutase, EC 1.15.1.1
   2 H+ + 2 Superoxide anion → Hydrogen peroxide + O2  (periplasm)
   Genes: sodC Closed in the default model.

25. Hydrogen peroxide reductase (thioredoxin), EC 1.11.1.15, 1.11.1.16
   Hydrogen peroxide + Reduced thioredoxin → 2 H2O + Oxidized thioredoxin  (cytosol)
   Genes: (bcp and trxA) or (bcp and trxC) or btuE

26. Flavodoxin reductase (NADPH), EC 1.19.1.1
   Flavodoxin (oxidized) - obsolete + H+ + NADPH → Flavodoxin (reduced) - obsolete + NADP+  (cytosol)
   Genes: (fldA and fpr) or (fldB and fpr)

27. Uricase, EC 1.7.3.3
   2 H2O + O2 + Urate → Allantoin + CO2 + Hydrogen peroxide  (cytosol)

Subsystem: Unassigned